Protein Synthesis: Arginine
Source: PathBank, through Pathway Commons. Organism: Homo sapiens.
Genes (83): FAU, RACK1, RARS1, RARS2, RPL10, RPL10A, RPL11, RPL12, RPL13, RPL13A, RPL14, RPL15, RPL17, RPL18, RPL18A, RPL19, RPL21, RPL22, RPL23, RPL23A, RPL24, RPL26, RPL27, RPL27A, RPL28, RPL29, RPL3, RPL30, RPL31, RPL32, RPL34, RPL35, RPL35A, RPL36, RPL36A, RPL37, RPL37A, RPL38, RPL39, RPL4, RPL41, RPL5, RPL6, RPL7, RPL7A, RPL8, RPL9, RPL9P7, RPL9P8, RPLP0, RPLP1, RPLP2, RPS10, RPS11, RPS12, RPS13, RPS14, RPS15, RPS15A, RPS16, RPS17, RPS18, RPS19, RPS2, RPS20, RPS21, RPS23, RPS24, RPS25, RPS26, RPS27, RPS28, RPS29, RPS3, RPS3A, RPS4X, RPS5, RPS6, RPS7, RPS8, RPS9, RPSA, UBA52
Small molecules (4): ATP; L-arginine; adenosine 5'-monophosphate; diphosphate(4-)
Pathway Commons derived these pairs by rule from the database's reactions. Any PMIDs belong to those reactions, and may not test the pair.

Relations between its molecules:
Each of ATP, L-arginine is consumed under control of RARS1, RARS2.
Each of ATP, L-arginine is used to produce adenosine 5'-monophosphate, diphosphate(4-).
Each of RARS1, RARS2 controls production of adenosine 5'-monophosphate, diphosphate(4-).
ATP reacts with L-arginine.
Found in complexes with one another: FAU, RACK1, RPL10, RPL10A, RPL11, RPL12, RPL13, RPL13A, RPL14, RPL15, RPL17, RPL18, RPL18A, RPL19, RPL21, RPL22, RPL23, RPL23A, RPL24, RPL26, RPL27, RPL27A, RPL28, RPL29, RPL3, RPL30, RPL31, RPL32, RPL34, RPL35, RPL35A, RPL36, RPL36A, RPL37, RPL37A, RPL38, RPL39, RPL4, RPL41, RPL5, RPL6, RPL7, RPL7A, RPL8, RPL9, RPLP0, RPLP1, RPLP2, RPS10, RPS11, RPS12, RPS13, RPS14, RPS15, RPS15A, RPS16, RPS17, RPS18, RPS19, RPS2, RPS20, RPS21, RPS23, RPS24, RPS25, RPS26, RPS27, RPS28, RPS29, RPS3, RPS3A, RPS4X, RPS5, RPS6, RPS7, RPS8, RPS9, RPSA, UBA52 [PMID 11960984, 12777385, 14681386, 14681455, 14743216, 15883184 and 7 more].
Found in complexes with one another: FAU, RACK1, RPL10, RPL10A, RPL11, RPL12, RPL13, RPL13A, RPL14, RPL15, RPL17, RPL18, RPL18A, RPL19, RPL21, RPL22, RPL23, RPL23A, RPL24, RPL26, RPL27, RPL27A, RPL28, RPL29, RPL3, RPL30, RPL31, RPL32, RPL34, RPL35, RPL35A, RPL36, RPL36A, RPL37, RPL37A, RPL38, RPL39, RPL4, RPL41, RPL5, RPL6, RPL7, RPL7A, RPL8, RPL9P7, RPLP0, RPLP1, RPLP2, RPS10, RPS11, RPS12, RPS13, RPS14, RPS15, RPS15A, RPS16, RPS17, RPS18, RPS19, RPS2, RPS20, RPS21, RPS23, RPS24, RPS25, RPS26, RPS27, RPS28, RPS29, RPS3, RPS3A, RPS4X, RPS5, RPS6, RPS7, RPS8, RPS9, RPSA, UBA52 [PMID 12777385, 14681386, 14681455, 25901680, 26684695, 30075139 and 2 more].
Found in complexes with one another: FAU, RACK1, RPL10, RPL10A, RPL11, RPL12, RPL13, RPL13A, RPL14, RPL15, RPL17, RPL18, RPL18A, RPL19, RPL21, RPL22, RPL23, RPL23A, RPL24, RPL26, RPL27, RPL27A, RPL28, RPL29, RPL3, RPL30, RPL31, RPL32, RPL34, RPL35, RPL35A, RPL36, RPL36A, RPL37, RPL37A, RPL38, RPL39, RPL4, RPL41, RPL5, RPL6, RPL7, RPL7A, RPL8, RPL9P8, RPLP0, RPLP1, RPLP2, RPS10, RPS11, RPS12, RPS13, RPS14, RPS15, RPS15A, RPS16, RPS17, RPS18, RPS19, RPS2, RPS20, RPS21, RPS23, RPS24, RPS25, RPS26, RPS27, RPS28, RPS29, RPS3, RPS3A, RPS4X, RPS5, RPS6, RPS7, RPS8, RPS9, RPSA, UBA52 [PMID 12777385, 14681386, 14681455, 25901680, 26684695, 30075139 and 2 more].